Relations of Homo sapiens ZBTB7B in Comparative Toxicogenomics Database, through Pathway Commons
Pathway Commons computed the links between genes from records about chemicals. Many just mean that two genes share a chemical or a treatment in the cited papers.

ZBTB7B has its expression controlled by TGFB1 [PMID 30165855].
ZBTB7B is affected by 17beta-estradiol [PMID 30165855]; 4-\{[(5,5,8,8-tetramethyl-5,6,7,8-tetrahydronaphthalen-2-yl)carbonyl]amino\}benzoic acid [PMID 16982809]; N(alpha)-methyl-L-tryptophan [PMID 31054353]; Rosiglitazone [PMID 16982809]; acrylamide [PMID 32763439]; all-trans-retinoic acid [PMID 33167477]; benzo[a]pyrene [PMID 26238291, 27901495]; bisphenol A [PMID 33376534]; cadmium atom [PMID 35301059]; cisplatin [PMID 27594783]; doxorubicin [PMID 29803840]; hydroquinone O-beta-D-glucopyranoside [PMID 17103032]; niclosamide [PMID 36318118]; ozone [PMID 35430440]; paracetamol [PMID 29067470, 33387578]; silicon dioxide [PMID 25895662]; urethane [PMID 28818685].